# BPIFA1-PIK3CA complex

Organism: Homo sapiens
Source: CORUM
Cell line: MCF7 cells
Purification: mass spectrometry studies of complexes; western blot; affinity technology
Reference: PMID 34591612

PIK3CA and AKT activating mutations and copy-number amplifications are frequently found in many cancer types, indicating that the PI3K/AKT pathway is a key signaling module for cancer cell proliferation. BPIFA1 was identified as a PIK3CA-interacting protein repressing the PI3K-AKT signaling (PMID: 34591612).

Subunits (2):
- BPIFA1 (BPI fold containing family A member 1): BPI fold-containing family A member 1
- PIK3CA (phosphatidylinositol-4,5-bisphosphate 3-kinase catalytic subunit alpha): Phosphatidylinositol 4,5-bisphosphate 3-kinase catalytic subunit alpha isoform

Functions: phosphatidylinositol 3-kinase catalytic subunit binding; phosphatidylinositol 3-kinase binding; negative regulation of phosphatidylinositol 3-kinase/protein kinase B signal transduction
Drugs: Copanlisib inhibits the catalytic activity of all four PI3Kisoforms (P110alpha, P110beta, P110delta, and P110gamma), with the highest selectivity for the PI3Kalpha and PI3Kdelta isoforms. These isoforms are commonly found in malignant B cells, namely chronic lymphocytic lymphoma (CLL) and diffuse large B cell lymphoma (DLBCL) (PMID: 33889376). Alpelisib (BYL719) is an orally bioavailable, small-molecule, alpha-specific PI3K inhibitor that selectively inhibits p110alpha approximately 50 times as strongly as other isoforms. The combination of alpelisib with fulvestrant had synergistic antitumor activity (PMID: 31091374).
